MNXR151846: 1-Organyl-2-acyl-sn-glycero-3-phosphocholine:1-organyl-2-lyso-sn-glycero-3-phosphoethanolamine acyltransferase (CoA-dependent)

Reaction: 1-Radyl-2-acyl-sn-glycero-3-phosphocholine (MNXM1105955) + 1-Radyl-2-lyso-sn-glycero-3-phosphoethanolamine (MNXM1107289) = 1-Alkyl-sn-glycero-3-phosphocholine (MNXM727579) + 1-Alkyl-2-acylglycerophosphoethanolamine (MNXM730996)
Not balanced or not checked.
Compounds:
- 1-Radyl-2-acyl-sn-glycero-3-phosphocholine (MNXM1105955; seedM:cpd12678), C9H18NO7P*2, charge 0, SMILES [*]OC[C@H](COP(=O)([O-])OCC[N+](C)(C)C)OC([*])=O
- 1-Radyl-2-lyso-sn-glycero-3-phosphoethanolamine (MNXM1107289; seedM:cpd03098), C5H13NO6P*, charge 0, SMILES [*]OCC(O)COP(=O)([O-])OCC[NH3+]
- 1-Alkyl-sn-glycero-3-phosphocholine (MNXM727579; seedM:cpd02649), C8H19NO6P*, charge 0, SMILES [*]OC[C@@H](O)COP(=O)([O-])OCC[N+](C)(C)C
- 1-Alkyl-2-acylglycerophosphoethanolamine (MNXM730996; seedM:cpd12554), C6H12NO7P*2, charge 0, SMILES [*]OC[C@H](COP(=O)([O-])OCC[NH3+])OC([*])=O
EC numbers: 2.3.1.148 (glycerophospholipid acyltransferase (CoA-dependent))

The same reaction in each source database:
- ModelSEED rxn06772 (1-Organyl-2-acyl-sn-glycero-3-phosphocholine:1-organyl-2-lyso-sn-glycero-3-phosphoethanolamine acyltransferase (CoA-dependent); 1-Organyl-2-acyl-sn-glycero-3-phosphocholine:1-organyl-2-lyso-sn-; R04721; glycero-3-phosphoethanolamine acyltransferase (CoA-dependent)): 1-Radyl-2-lyso-sn-glycero-3-phosphoethanolamine + 1-Radyl-2-acyl-sn-glycero-3-phosphocholine = 1-Alkyl-sn-glycero-3-phosphocholine + 1-Alkyl-2-acylglycerophosphoethanolamine
